MNXR196743: 8-oxo-GDP phosphohydrolase

Reaction: 8-oxo-GMP (MNXM1372082) + H(+) (MNXM1) + phosphate (MNXM9) = 8-oxo-GDP (MNXM1372151) + H2O (WATER)
Mass and charge balanced.
Compounds:
- 8-oxo-GMP (MNXM1372082; chebi:145694), C10H12N5O9P, charge -2, SMILES NC1=NC2=C(NC(=O)N2[C@@H]2O[C@H](COP(=O)([O-])[O-])[C@@H](O)[C@H]2O)C(=O)N1
- H(+) (MNXM1; mnx:PROTON), H, charge 1, SMILES [H+]
- phosphate (MNXM9; chebi:43474), HO4P, charge -2, SMILES [H]OP(=O)([O-])[O-]
- 8-oxo-GDP (MNXM1372151; chebi:143554), C10H12N5O12P2, charge -3, SMILES NC1=NC2=C(NC(=O)N2[C@@H]2O[C@H](COP(=O)([O-])OP(=O)([O-])[O-])[C@@H](O)[C@H]2O)C(=O)N1
- H2O (WATER; mnx:WATER), H2O, charge 0, SMILES [H]O[H]
EC numbers: 3.6.1.55 (8-oxo-dGTP diphosphatase); 3.6.1.58 (8-oxo-dGDP phosphatase)

The same reaction in each source database:
- KEGG R12595 (8-oxo-GDP phosphohydrolase): 8-Oxo-GDP + H2O <=> 8-Oxo-GMP + Orthophosphate
- MetaCyc RXN-14002: 8-oxo-GDP + H2O => 8-oxo-GMP + phosphate + H+
- Rhea 62356: 8-oxo-GDP + H2O = 8-oxo-GMP + phosphate + H(+)
- SABIO-RK 13593: H2O + 8-oxo-GDP = Phosphate + 8-oxo-GMP
